RHEA:73059: Mn(2+)(out) + Ca(2+)(in) = Mn(2+)(in) + Ca(2+)(out)

Left side:
- Mn(2+) [manganese(2+)] (outside): CHEBI:29035; formula Mn, charge 2; SMILES [Mn+2]
- Ca(2+) [calcium(2+)] (inside): CHEBI:29108; formula Ca, charge 2; SMILES [Ca+2]
Right side:
- Mn(2+) [manganese(2+)] (inside): CHEBI:29035; formula Mn, charge 2; SMILES [Mn+2]
- Ca(2+) [calcium(2+)] (outside): CHEBI:29108; formula Ca, charge 2; SMILES [Ca+2]
Reaction SMILES (left to right): [Mn+2].[Ca+2]>>[Mn+2].[Ca+2]
Status: approved, transport across a membrane, chemically balanced.
Gene Ontology function: GO:0140983 calcium:manganese antiporter activity
Cross-references: Reactome R-HSA-8959798.3

Enzymes curated in Swiss-Prot (2 proteins, 2 organisms):
- Homo sapiens (Human): SLC30A10, Calcium/manganese antiporter SLC30A10 (Q6XR72; experimental; PMID:25319704, PMID:27226609, PMID:27307044, PMID:30755481)
- Mus musculus (Mouse): Slc30a10, Calcium/manganese antiporter SLC30A10 (Q3UVU3; experimental; PMID:28461334)

Literature: PMID:30755481
